PHF11 (PHD finger protein 11)
Signalling relations curated in SPIKE. Organism: Homo sapiens.

Upstream: MYC inhibits (-) PHF11 by transcription regulation. MYC putative target genes [Zeller 2006, PMID 17093053]